Enzyme class EC 1.9.6.-: Oxidoreductases > Acting on a heme group of donors > With a nitrogenous group as acceptor

Members:

- EC 1.9.6.1: nitrate reductase (cytochrome). 2 Fe(II)-[cytochrome] + nitrate + 2 H(+) = 2 Fe(III)-[cytochrome] + nitrite + H2O
